A logical model

Compartments: cytosol

Species
- Sp8: symbol S_1; initial 0; levels 0-1. Sp8 transcription factor [Homo sapiens (human)]
- Fgf8: symbol S_2; initial 0; levels 0-1. Fibroblast growth factor 8 (mouse) UniProt Accession ID: P37237 Fibroblast growth factor 8 (human) UniProt Accession ID: P55075
- Emx2: symbol S_3; initial 0; levels 0-1. Empty spiracles homeobox 2 [Homo sapiens (human)]
- Coup_fti: symbol S_4; initial 0; levels 0-1. Nuclear receptor subfamily 2, group F, member 1 [Homo sapiens (human)] UniProt ID :P10589
- Pax6: symbol S_5; initial 0; levels 0-1. Paired box 6 [Homo sapiens(human)]

Logical rules
- Sp8: level 1 if S_2 = 1 and not (S_3 = 1); otherwise 0
   inputs: Emx2 (inhibits), Fgf8 (activates)
   Fgf8 activates Sp8, while Emx2 inhibits Sp8 and is dominant over Fgf8 [1].
- Fgf8: level 1 if S_2 = 1 and S_1 = 1 and not (S_3 = 1); otherwise 0
   inputs: Fgf8 (activates), Emx2 (inhibits), Sp8 (activates)
- Emx2: level 1 if S_4 = 1 and not (S_5 = 1 or S_2 = 1 or S_1 = 1); otherwise 0
   inputs: Fgf8 (inhibits), Pax6 (inhibits), Sp8 (inhibits), Coup_fti (activates)
   Coup fti activates Emx2 while Fgf8, Pax6 and Sp8 all inactivate Emx2 [1].
- Coup_fti: level 1 if not (S_2 = 1 or S_1 = 1) or not (S_2 = 1 or S_1 = 1); otherwise 0
   inputs: Fgf8 (inhibits), Sp8 (inhibits)
   Both Fgf8 and Sp8 are inhibitors of Coup fti [1].
- Pax6: level 1 if S_1 = 1 and not (S_3 = 1 or S_4 = 1); otherwise 0
   inputs: Emx2 (inhibits), Sp8 (activates), Coup_fti (inhibits)
   Sp8 activates Pax6. Coup ftI and emx2 inhibit Pax6 and are dominant over sp8 [1].

This is Cortical Area Development (SBML model, repository sybila/bn-ck-analysis).

Publication: PMID 20862356

The cerebral cortex is divided into many functionally distinct areas. The emergence of these areas during neural development is dependent on the expression patterns of several genes. Along the anterior-posterior axis, gradients of Fgf8, Emx2, Pax6, Coup-tfi, and Sp8 play a particularly strong role in specifying areal identity. However, our understanding of the regulatory interactions between these genes that lead to their confinement to particular spatial patterns is currently qualitative and incomplete. We therefore used a computational model of the interactions between these five genes to determine which interactions, and combinations of interactions, occur in networks that reproduce the anterior-posterior expression patterns observed experimentally. The model treats expression levels as Boolean, reflecting the qualitative nature of the expression data currently available. We simulated gene expression patterns created by all possible networks containing the five genes of interest. We found that only of these networks were able to reproduce the experimentally observed expression patterns. These networks all lacked certain interactions and combinations of interactions including auto-regulation and inductive loops. Many higher order combinations of interactions also never appeared in networks that satisfied our criteria for good performance. While there was remarkable diversity in the structure of the networks that perform well, an analysis of the probability of each interaction gave an indication of which interactions are most likely to be present in the gene network regulating cortical area development. We found that in general, repressive interactions are much more likely than inductive ones, but that mutually repressive loops are not critical for correct network functioning. Overall, our model illuminates the design principles of the gene network regulating cortical area development, and makes novel predictions that can be tested experimentally.